Proteasome degradation
Rattus norvegicus pathway, WikiPathways WP302
This pathway was inferred from Homo sapiens pathway WP183 (r95110)] with a 86.0% conversion rate.
Classified as: ubiquitin/proteasome degradation pathway

Degradation by proteasomes is part of the mechanism by which cells regulate the concentration of proteins and degrade misfolded proteins. Proteasomes are protein complexes which degrade unneeded or damaged proteins by proteolysis, a chemical reaction that breaks peptide bonds. Proteins are tagged for degradation by proteasomes by the addition of ubiquitin, by ubiquitin ligases.
Description adapted from Wikipedia.

Interactions:
- (UBC, UBB) leads to (HIST1H2AB, H2AFZ (H2az2l1), H2afx (H2ax))
- (UBC, UBB) leads to AMP Ubiquitin/E1 Complex (with (Ube2b, Ube2d3, Ube2d2, Ube2d1))
- AMP Ubiquitin/E1 Complex leads to Ubiquitin/E2 Complex
- Ubiquitin/E2 Complex leads to Ubiquitin/Protein (also taking part, side not shown in the drawing: ATP; with E3/Protein, (Uba1, Uba7))
- Ubiquitin/Protein leads to Proteasome 26 S (PA700) (ATP dependent) (Psmd12, Psmd9, Psmc5, Psmd7, Psmd11, Psmc3, PSMD10, Psmd3, Psmd13, Psmd6, Psmc1, Psmd5, Psmc6, Psmc4, Psmd4, Psmd1, Psmc2, Psmd2, Psmd8)
- Proteasome 26 S (PA700) (ATP dependent) (Psmd12, Psmd9, Psmc5, Psmd7, Psmd11, Psmc3, PSMD10, Psmd3, Psmd13, Psmd6, Psmc1, Psmd5, Psmc6, Psmc4, Psmd4, Psmd1, Psmc2, Psmd2, Psmd8) leads to Ubiquitin (promoted by (Uchl3, Uchl1); dashed line)
- Oxidatively Damaged Cytosolic Proteins leads to Beta subunits; Proteasome 20S Catalytic Core (p45); Alpha subunits (Psma2, Psmb1, Psma5, Psmb4, Psmb2, Psma3, Psma7, PSMA1, LOC100360846 (Psmb6l1), AABR07045621.1 (Psma6-ps5), Psmb5, Psma4, Psmb7, PSMB3) (dashed line)
- Beta subunits; Proteasome 20S Catalytic Core (p45); Alpha subunits (Psma2, Psmb1, Psma5, Psmb4, Psmb2, Psma3, Psma7, PSMA1, LOC100360846 (Psmb6l1), AABR07045621.1 (Psma6-ps5), Psmb5, Psma4, Psmb7, PSMB3) <-> Psmb8
- Beta subunits; Proteasome 20S Catalytic Core (p45); Alpha subunits (Psma2, Psmb1, Psma5, Psmb4, Psmb2, Psma3, Psma7, PSMA1, LOC100360846 (Psmb6l1), AABR07045621.1 (Psma6-ps5), Psmb5, Psma4, Psmb7, PSMB3) <-> Psmb9
- Beta subunits; Proteasome 20S Catalytic Core (p45); Alpha subunits (Psma2, Psmb1, Psma5, Psmb4, Psmb2, Psma3, Psma7, PSMA1, LOC100360846 (Psmb6l1), AABR07045621.1 (Psma6-ps5), Psmb5, Psma4, Psmb7, PSMB3) <-> Psmb10
- Beta subunits; Proteasome 20S Catalytic Core (p45); Alpha subunits (Psma2, Psmb1, Psma5, Psmb4, Psmb2, Psma3, Psma7, PSMA1, LOC100360846 (Psmb6l1), AABR07045621.1 (Psma6-ps5), Psmb5, Psma4, Psmb7, PSMB3) leads to Degrades only Peptides (dashed line)
- Degrades only Peptides leads to Presentation by MHC class 1 (RT1-M6-1, HLA-H, HLA-J) (dashed line)
- Nedd4 leads to E3/Protein (with Proteins to be Degraded)
- Ifng leads to Activators of 20S Complex (Psme1, Psme3, Psme2) (dashed line)
- Ifng leads to (Psmb10, Psmb8, Psmb9) (dashed line)
- Activators of 20S Complex (Psme1, Psme3, Psme2) leads to Beta subunits; Proteasome 20S Catalytic Core (p45); Alpha subunits (Psma2, Psmb1, Psma5, Psmb4, Psmb2, Psma3, Psma7, PSMA1, LOC100360846 (Psmb6l1), AABR07045621.1 (Psma6-ps5), Psmb5, Psma4, Psmb7, PSMB3)
- Psmc5 leads to Unfolds and Degrades Intact Proteins (dashed line)
- Unfolds and Degrades Intact Proteins leads to Presentation by MHC class 1 (RT1-M6-1, HLA-H, HLA-J) (dashed line)

Also drawn, without a connecting line: Lid subunits (Rpn1, Rpn2)

Genes and proteins (55): Psmb10, Uchl3, Psma2, RT1-M6-1, Psme1, Psmb1, Psma5, Psmd12, Psmd9, Psmc5, Ube2b, Psmb8, Psmd7, Psmb4, Ube2d3, Psmd11, Uba1, Rpn1, Psmc3, H2az2l1, Psmb2, Psmb9, Ifng, Psma3, Uchl1, Psmd10, Psmd3, Psmd13, Ube2d2, Rpn2, H2ax, Psmd6, Psma7, Psma1, Uba7, Psmb6l1, Psma6-ps5, Psmb5, Psme3, Psmc1, Psmd5, Ube2d1, Nedd4, Psmc6, Psmc4, Psmd4, Ubb, Psma4, Psme2, Psmb7, Psmd1, Psmc2, Psmb3, Psmd2, Psmd8

Metabolites: ATP (CAS 1927-31-7)

Diagram labels: p45 ATPase Subunit; Deubiquitinates proteins
References:
- Lasker K et al. (2012) Molecular architecture of the 26S proteasome holocomplex determined by an integrative approach. Proc Natl Acad Sci U S A. PMID 22307589
- Hershko A et al. (2000) Basic Medical Research Award. The ubiquitin system. Nat Med. PMID 11017125